A biochemical reaction

Equation:
12alpha-Hydroxy-3-oxocholan-24-oyl-CoA + NAD+ <=> 12alpha-Hydroxy-3-oxochol-4-en-24-oyl-CoA + NADH + H+

Compounds:
- NAD+ (C00003, C21H28N7O14P2)
- NADH (C00004, C21H29N7O14P2)
- H+ (C00080, H)
- 12alpha-Hydroxy-3-oxocholan-24-oyl-CoA (C21907, C45H72N7O19P3S)
- 12alpha-Hydroxy-3-oxochol-4-en-24-oyl-CoA (C21908, C45H70N7O19P3S)

Substrate-product pairs:
- 12alpha-Hydroxy-3-oxocholan-24-oyl-CoA / 12alpha-Hydroxy-3-oxochol-4-en-24-oyl-CoA (RC00145)

This reaction is 12alpha-hydroxy-3-oxocholan-24-oyl-CoA Delta4-oxidoreductase.
KEGG reaction R12107

Enzymes:
- 3-dehydro-bile acid Delta4,6-reductase (EC 1.3.1.114)

Cross-references:
- RHEA: 56655
